Cellular Compartmentation and the Redox/Nonredox Functions of NAD+
Cellular Compartmentation and the Redox/Nonredox Functions of NAD+. Chaitanya A. Kulkarni, et al. Antioxid Redox Signal. 2019 Sep 20;31(9):623-642. PMC6657305, FIG. 5.

Noncanonical functions of NAD(P)-dependent dehydrogenases. Several pathophysiological conditions can manifest neomorphic enzyme activities from NAD(H)- and NADP(H)-dependent dehydrogenases such as those found in the Krebs' cycle. (A) Normal (canonical) function of dehydrogenases: MDH oxidizes malate to OAA, reducing NAD+ to NADH. LDH reduces pyruvate to lactate, oxidizing NADH to NAD+. IDH isoforms 1 and 2 decarboxylate isocitrate to α-KG in an NADP+ dependent manner, whereas IDH isoform 3 performs the same reaction in an NAD+-dependent manner. (B) Under conditions of hypoxia and/or acidosis, both MDH and LDH can use NADH to reduce α-KG to the l-enantiomer of 2-hydroxyglutarate (l-2-HG). In addition, IDH 1/2 can operate in reverse, using NADPH to perform reductive carboxylation of α-KG to form isocitrate. The latter is an important biosynthetic pathway in cancer cells, using α-KG derived from the amino acids glutamine or glutamate, to fuel fatty acid synthesis for biomembranes. (C) Mutations in IDH 1/2 are associated with aggressive forms of cancer such as glioma and result in a neomorphic activity, that is, the ability to use NADPH to reduce α-KG to the d-enantiomer of 2-hydroxyglutarate (d-2-HG). For this reason, d-2-HG is commonly referred to as an “oncometabolite.” α-KG, α-ketoglutarate; IDH, isocitrate dehydrogenase; OAA, oxaloacetate. Color images are available online.

Automatic matches of the figure's words to Homo sapiens gene names (unchecked): LDHB, LDHC, LDHA, IDH2, IDH1
